Curated chemical-gene interactions, Comparative Toxicogenomics Database
Organism: Rattus norvegicus

The compound results in increased expression of mRNA:
- Arc (PMID 17499349)
- Egr1 (PMID 20452347)
- Fos (PMID 10700011)

The compound results in increased expression of protein:
- Fos (PMID 8102797)
- Fosl1 (PMID 11425506)

The compound results in increased phosphorylation of protein:
- Creb1 (PMID 14622123)

The compound affects the expression of protein:
- Pvalb (PMID 15238432)

The compound results in decreased activity of protein:
- Slc9a3 (PMID 23876469)

The compound affects the localization of protein:
- Snca (PMID 25852303)

Interactions in context:
- the compound inhibits the reaction [Methamphetamine affects the localization of ALDOC mRNA] (PMID 18299792)
- [the compound binds to and results in increased activity of DRD1 protein] which results in increased phosphorylation of CREB1 protein (PMID 14622123)
- Calcium promotes the reaction [the compound results in increased phosphorylation of CREB1 protein] (PMID 14622123)
- Dizocilpine Maleate inhibits the reaction [the compound results in increased phosphorylation of CREB1 protein] (PMID 14622123)
- KN 62 inhibits the reaction [the compound results in increased phosphorylation of CREB1 protein] (PMID 14622123)
- SCH 23390 inhibits the reaction [[the compound binds to and results in increased activity of DRD1 protein] which results in increased phosphorylation of CREB1 protein] (PMID 14622123)
- the compound binds to and results in increased activity of DRD1 protein (PMID 10432116, 14622123, 15075630)
- [the compound binds to and results in increased activity of DRD1 protein] which results in increased susceptibility to ethyl acetate (PMID 9537685)
- [the compound binds to and results in increased activity of DRD1 protein] which results in increased susceptibility to Eugenol (PMID 9537685)
- the compound inhibits the reaction [Methamphetamine affects the activity of DRD1 protein] (PMID 18489579)
- [the compound results in increased activity of DRD1 protein] which results in increased abundance of Calcium (PMID 14622123)
- [the compound results in increased activity of DRD1 protein] which results in increased phosphorylation of GRIN1 protein (PMID 14622123)
- N-(2-(4-bromocinnamylamino)ethyl)-5-isoquinolinesulfonamide inhibits the reaction [[the compound results in increased activity of DRD1 protein] which results in increased phosphorylation of GRIN1 protein] (PMID 14622123)
- [SCH 23390 binds to and results in decreased activity of DRD1 protein] inhibits the reaction [[the compound binds to and results in increased activity of DRD1 protein] which results in increased susceptibility to ethyl acetate] (PMID 9537685)
- SCH 23390 inhibits the reaction [the compound binds to and results in increased activity of DRD1 protein] (PMID 15075630)
- the compound inhibits the reaction [Methamphetamine affects the activity of DRD2 protein] (PMID 18489579)
- [Scopolamine co-treated with the compound] results in increased expression of EGR1 mRNA (PMID 8861055)
- [the compound co-treated with Quinpirole] results in increased expression of FOS protein (PMID 8102797, 8864302)
- the compound promotes the reaction [Reserpine results in increased expression of FOS protein] (PMID 7845612)
- [Pilocarpine co-treated with the compound] results in increased expression of FOS protein (PMID 8511714)
- Quinpirole inhibits the reaction [the compound results in increased expression of FOS mRNA] (PMID 9751140)
- Reserpine inhibits the reaction [[the compound co-treated with Quinpirole] results in increased expression of FOS protein] (PMID 8102797)
- Reserpine promotes the reaction [the compound results in increased expression of FOS protein] (PMID 8864302)
- [Scopolamine co-treated with the compound] results in increased expression of FOS mRNA (PMID 8861055)
- Olanzapine inhibits the reaction [the compound results in increased expression of FOSL1 protein] (PMID 11425506)
- Buthionine Sulfoximine inhibits the reaction [the compound results in decreased activity of SLC9A3 protein] (PMID 23876469)
- [the compound co-treated with Reserpine co-treated with Quinpirole] results in increased expression of TAC1 mRNA (PMID 9751140)
- [the compound co-treated with Reserpine] results in increased expression of TAC1 mRNA (PMID 9751140)
- the compound inhibits the reaction [Methamphetamine affects the localization of UBA1 mRNA] (PMID 18299792)

Effects on cell and tissue processes:
- the compound affects the reaction [ADTN results in decreased excitatory postsynaptic potential], in Nucleus Accumbens, Neurons, Afferent, Synapses (PMID 8774428)
- SCH 23390 affects the reaction [the compound affects the reaction [ADTN results in decreased excitatory postsynaptic potential]], in Nucleus Accumbens, Neurons, Afferent, Synapses (PMID 8774428)
- the compound results in increased positive regulation of renal sodium excretion by pressure natriuresis, in Ureter, Urine (PMID 23876469)
- the compound results in increased positive regulation of urine volume, in Kidney (PMID 20943769)
- the compound results in increased vasodilation, in Lung, Blood Vessels (PMID 9751225)

Compound: 2,3,4,5-Tetrahydro-7,8-dihydroxy-1-phenyl-1H-3-benzazepine (MeSH D015647)
